MNXR160203: Conjugation of oxypurinol to oxypurinol-1-riboside

Reaction: alloxanthine + Udp-ribose = UDP + 3 H(+) + Oxypurinol-1-riboside
Mass and charge balanced.
Compounds:
- alloxanthine (MNXM1101260; chebi:28315), C5H4N4O2, charge 0, SMILES O=C1NC(=O)C2=C(NN=C2)N1
- Udp-ribose (MNXM744971; biggM:udprib), C14H22N2O17P2, charge 0, SMILES O=C1C=CNC(=O)N1C1OC(COP(=O)(O)OP(=O)(O)OOC2OCC(O)C(O)C2O)C(O)C1O
- UDP (MNXM1102128; chebi:58223), C9H11N2O12P2, charge -3, SMILES O=C1C=CN([C@@H]2O[C@H](COP(=O)([O-])OP(=O)([O-])[O-])[C@@H](O)[C@H]2O)C(=O)N1
- H(+) (MNXM1; mnx:PROTON), H, charge 1, SMILES [H+]
- Oxypurinol-1-riboside (MNXM744805; biggM:oxy1rb), C10H12N4O7, charge 0, SMILES O=C1NC(=O)N(OC2OCC(O)C(O)C2O)C2=C1C=NN2

The same reaction in each source database:
- BiGG OXYP1CONJ (Conjugation of oxypurinol to oxypurinol-1-riboside): H+ + UDP C9H11N2O12P2 + Oxypurinol-1-riboside = Oxypurinol + Udp-ribose
- VMH OXYP1CONJ: oxypurinol + udp-ribose => h + UDP + oxypurinol-1-riboside
